RHEA:58484: N-(acetyl)-sphing-4-enine + H2O = sphing-4-enine + acetate

Left side:
- N-(acetyl)-sphing-4-enine [N-acetylsphingosine]: CHEBI:46979; formula C20H39NO3, charge 0; SMILES CCCCCCCCCCCCC/C=C/[C@@H](O)[C@H](CO)NC(C)=O
- H2O [water]: CHEBI:15377; formula H2O, charge 0; SMILES O
Right side:
- sphing-4-enine [sphingosine(1+)]: CHEBI:57756; formula C18H38NO2, charge 1; SMILES CCCCCCCCCCCCC/C=C/[C@@H](O)[C@@H]([NH3+])CO
- acetate: CHEBI:30089; formula C2H3O2, charge -1; SMILES CC(=O)[O-]
Reaction SMILES (left to right): CCCCCCCCCCCCC/C=C/[C@@H](O)[C@H](CO)NC(C)=O.[H]O[H]>>CCCCCCCCCCCCC/C=C/[C@@H](O)[C@@H]([NH3+])CO.CC(=O)[O-]
Status: approved, chemically balanced.
Gene Ontology function: GO:0017040 N-acylsphingosine amidohydrolase activity
Specific form of: an N-acylsphing-4-enine + H2O = sphing-4-enine + a fatty acid (RHEA:20856)

Enzymes curated in Swiss-Prot (8 proteins, 8 organisms):
- Homo sapiens (Human): ASAH1, Acid ceramidase (Q13510; experimental; PMID:7744740)
- Balaenoptera acutorostrata scammoni (North Pacific minke whale) (Balaenoptera davidsoni): ASAH1, Acid ceramidase (A0A383ZFX3; physiological direction left-to-right; by similarity)
- Bos taurus (Bovine): ASAH1, Acid ceramidase (Q17QB3; physiological direction left-to-right; by similarity)
- Heterocephalus glaber (Naked mole rat): ASAH1, Acid ceramidase (A0A0P6JG37; by similarity)
- Macaca fascicularis (Crab-eating macaque) (Cynomolgus monkey): ASAH1, Acid ceramidase (Q60HH4; physiological direction left-to-right; by similarity)
- Mus musculus (Mouse): Asah1, Acid ceramidase (Q9WV54; physiological direction left-to-right; by similarity)
- Pan troglodytes (Chimpanzee): ASAH1, Acid ceramidase (A5A6P2; physiological direction left-to-right; by similarity)
- Rattus norvegicus (Rat): Asah1, Acid ceramidase (Q6P7S1; physiological direction left-to-right; by similarity)

Literature: PMID:7744740
